Pathway figure: LOX pathway, simplified scheme
Paper: Attacks by a piercing-sucking insect (Myzus persicae Sultzer) or a chewing insect (Leptinotarsa decemlineata Say) on potato plants (Solanum tuberosum L.) induce differential changes in volatile compound release and oxylipin synthesis. Virginie Gosset, et al. J Exp Bot. 2009 Mar;60(4):1231-1240. PMC2657539, F1
Text mining of the figure suggests these Homo sapiens genes: LOX, ADHFE1, ADH5, ADH1A, ADH7, ADH1B, ADH4, ADH6, ADH1C

Caption: LOX pathway, simplified scheme. LOX, lipoxygenase; PXG, peroxygenase; HPL, hydroperoxide lyase; AOS, allene oxide synthase; AOC, allene oxide cyclase; ADH, alcohol dehydrogenase; HPOD/T, hydroperoxide of linoleic/linolenic acid; KOD/T, ketone of linoleic/linolenic acid; HOD/T, hydroxide of linoleic/linolenic acid; JA, jasmonic acid, OPDA, 12-oxo-phytodienoic acid.
